Glyceraldehyde-3-phosphate dehydrogenase (gene GPD, UniProt Q8J1H3, HMDBP13100); also called GAPDH

Organism: Coccidioides posadasii C735 delta SOWgp
EC: 1.2.1.12
Domains: Gp_dh_C (PF02800), Gp_dh_N (PF00044)

Reactions:
reaction R01061 (experimental data)

Pathways:
Biosynthesis of amino acids (map01230); Biosynthesis of secondary metabolites (map01110); Carbon metabolism (map01200); glycolysis; Glycolysis / Gluconeogenesis (map00010)

Gene Ontology:
Biological process: glycolysis; glucose metabolic process
Cellular component: cytoplasm
Molecular function: NAD binding; NADP binding; glyceraldehyde-3-phosphate dehydrogenase (NAD+) (phosphorylating) activity

References:
PMID 19717792